Organism: Lacticaseibacillus paracasei (strain ATCC 334 / BCRC 17002 / CCUG 31169 / CIP 107868 / KCTC 3260 / NRRL B-441) (Lactobacillus paracasei)

Member: D-alanine--D-alanyl carrier protein ligase, gene dltA (LSEI_0794), UniProt Q03AZ2, EC 6.2.1.54
  holo-[D-alanyl-carrier protein] + D-alanine + ATP = D-alanyl-[D-alanyl-carrier protein] + AMP + diphosphate [RHEA:55132]
  Location: Cytoplasm
  Evidence for the pathway: by sequence model
Member: D-alanyl carrier protein, gene dltC (LSEI_0796), UniProt Q03AZ0
  Location: Cytoplasm
  Function: Carrier protein involved in the D-alanylation of lipoteichoic acid (LTA). The loading of thioester-linked D-alanine onto DltC is catalyzed by D-alanine--D-alanyl carrier protein ligase DltA. The DltC-carried D-alanyl group is further transferred to cell membrane phosphatidylglycerol (PG) by forming an ester bond, probably catalyzed by DltD. D-alanylation of LTA plays an important role in modulating the properties of the cell wall in Gram-positive bacteria, influencing the net charge of the cell wall.
  Evidence for the pathway: by sequence model

Pathway: lipoteichoic acid biosynthesis (cell wall biogenesis) in Lacticaseibacillus paracasei (strain ATCC 334 / BCRC 17002 / CCUG 31169 / CIP 107868 / KCTC 3260 / NRRL B-441) (Lactobacillus paracasei).
